amarogentin
Mus musculus, Comparative Toxicogenomics Database, MeSH C102609

Amarogentin results in decreased activity of protein:
- Cat (PMID 15173996)

Interactions in context:
- amarogentin inhibits the reaction [[9,10-Dimethyl-1,2-benzanthracene co-treated with Croton Oil] results in increased cleavage of and results in increased activity of CASP3 protein] (PMID 16517061)
- amarogentin inhibits the reaction [[9,10-Dimethyl-1,2-benzanthracene co-treated with Croton Oil] results in increased expression of PTGS2 protein] (PMID 16517061)
